Regulated operon: yndN
Organism: Bacillus subtilis 168
Source: DBTBS 4.1

Genes
Genes Synonyms Direction Genome position Function COG ID
yndN fosB + 1916663..1917097 COG0346E

Operon evidence: upstream and downstream gene are on the opposite strand
Reference: Cao M, et al. (2001)

Promoters

Binding factor Regulation Location Absolute position Binding seq.(cis-element) Experimental evidence
SigW Promoter -41:+4 1916595..1916639 CTGTATGAAACTTTCTTATGAAAAAAGTCGTATATGTGGATGATC Cao M, et al. (2001): PE RG DB OV
Cao M, et al. (2002): AR

Terminator

Terminator sequence Absolute position Position from stop codon Free energy [kcal/mol] Downstream of
CTATTCGGGCTCGCACCCAAAAGTCAGGGCGAGCCTGCTTTTTTTGAACAACA
     >>>>>>>>>>>>         <<<<<<<<<<<
1917534..1917565
437..468
-20.9
yndN
